DNA IR-damage and cellular response via ATR (part 3 of 4)
Homo sapiens pathway, WikiPathways WP4016
Classified as: altered double-strand DNA repair pathway; G2/M checkpoint pathway; G1/S DNA damage checkpoint pathway; ATM and Rad3-related (ATR) signaling pathway; Seckel syndrome; altered single-strand DNA repair pathway; skin cancer; cancer

- Raymond AC et al. (2005) Substrate specificity of tyrosyl-DNA phosphodiesterase I (Tdp1). J Biol Chem. PMID 15811850
- El-Shemerly M et al. (2008) ATR-dependent pathways control hEXO1 stability in response to stalled forks. Nucleic Acids Res. PMID 18048416
- Chen MS et al. (2003) Chk1 kinase negatively regulates mitotic function of Cdc25A phosphatase through 14-3-3 binding. Mol Cell Biol. PMID 14559997
- Whitehouse A et al. (1996) A carboxy terminal domain of the hMSH-2 gene product is sufficient for binding specific mismatched oligonucleotides. Biochem Biophys Res Commun. PMID 8769132
- Yan J et al. (2007) The ubiquitin-interacting motif containing protein RAP80 interacts with BRCA1 and functions in DNA damage repair response. Cancer Res. PMID 17621610
- Lovly CM et al. (2008) Regulation of Chk2 ubiquitination and signaling through autophosphorylation of serine 379. Mol Cell Biol. PMID 18644861
- Goodhead DT (1994) Initial events in the cellular effects of ionizing radiations: clustered damage in DNA. Int J Radiat Biol. PMID 7905912
- Kaspar M et al. (2001) Mitotic degradation of cyclin A is mediated by multiple and novel destruction signals. Curr Biol. PMID 11369231
- Puranam KL et al. (1994) Cloning and characterization of RECQL, a potential human homologue of the Escherichia coli DNA helicase RecQ. J Biol Chem. PMID 7961977
- Dellaire G et al. (2006) Promyelocytic leukemia nuclear bodies behave as DNA damage sensors whose response to DNA double-strand breaks is regulated by NBS1 and the kinases ATM, Chk2, and ATR. J Cell Biol. PMID 17030982
- Freie BW et al. (2004) A role for the Fanconi anemia C protein in maintaining the DNA damage-induced G2 checkpoint. J Biol Chem. PMID 15377654
- Rappold I et al. (2001) Tumor suppressor p53 binding protein 1 (53BP1) is involved in DNA damage-signaling pathways. J Cell Biol. PMID 11331310
- Lane HA et al. (1996) Antibody microinjection reveals an essential role for human polo-like kinase 1 (Plk1) in the functional maturation of mitotic centrosomes. J Cell Biol. PMID 8991084
- Marini F et al. (2003) POLN, a nuclear PolA family DNA polymerase homologous to the DNA cross-link sensitivity protein Mus308. J Biol Chem. PMID 12794064
- Mendez LM et al. (2008) CtBP is an essential corepressor for BCL6 autoregulation. Mol Cell Biol. PMID 18212045
- Kitao H et al. (2002) Regulation of ionizing radiation-induced Rad52 nuclear foci formation by c-Abl-mediated phosphorylation. J Biol Chem. PMID 12379650
- Yazdi PT et al. (2002) SMC1 is a downstream effector in the ATM/NBS1 branch of the human S-phase checkpoint. Genes Dev. PMID 11877377
- Huang TT et al. (2006) Regulation of DNA repair by ubiquitylation. Nat Rev Mol Cell Biol. PMID 16633336
- Vignard J et al. . PMID 23849169
- Kim SS et al. (2013) Frameshift mutations of a chromatin-remodeling gene SMARCC2 in gastric and colorectal cancers with microsatellite instability. APMIS. PMID 23030715
- Cimprich KA et al. (2008) ATR: an essential regulator of genome integrity. Nat Rev Mol Cell Biol. PMID 18594563
- Harris SL et al. (2005) The p53 pathway: positive and negative feedback loops. Oncogene. PMID 15838523
- Wu X et al. (1994) p53 and E2F-1 cooperate to mediate apoptosis. Proc Natl Acad Sci USA. PMID 8170954
- Lieberman HB (2006) Rad9, an evolutionarily conserved gene with multiple functions for preserving genomic integrity. J Cell Biochem. PMID 16365875
- Phan RT et al. (2007) Genotoxic stress regulates expression of the proto-oncogene Bcl6 in germinal center B cells. Nat Immunol. PMID 17828269
- Bochkareva E et al. (2001) Structure of the major single-stranded DNA-binding domain of replication protein A suggests a dynamic mechanism for DNA binding. EMBO J. PMID 11157767
- St Onge RP et al. (1999) The human G2 checkpoint control protein hRAD9 is a nuclear phosphoprotein that forms complexes with hRAD1 and hHUS1. Mol Biol Cell. PMID 10359610
- Weisshart K et al. (2004) Coordinated regulation of replication protein A activities by its subunits p14 and p32. J Biol Chem. PMID 15205463
- Lalioti V et al. (2010) Cdk5, the multifunctional surveyor. Cell Cycle. PMID 20061803
- Andreassen PR et al. (2004) ATR couples FANCD2 monoubiquitination to the DNA-damage response. Genes Dev. PMID 15314022
- Fujimoto H et al. (2006) Regulation of the antioncogenic Chk2 kinase by the oncogenic Wip1 phosphatase. Cell Death Differ. PMID 16311512
- Goodhead DT (1989) The initial physical damage produced by ionizing radiations. Int J Radiat Biol. PMID 2573657
- de la Torre J et al. (2008) Expression of DNA damage checkpoint protein Hus1 in epithelial ovarian tumors correlates with prognostic markers. Int J Gynecol Pathol. PMID 18156970
- Lu X et al. (2005) PPM1D dephosphorylates Chk1 and p53 and abrogates cell cycle checkpoints. Genes Dev. PMID 15870257
- Inamdar KV et al. (2002) Conversion of phosphoglycolate to phosphate termini on 3' overhangs of DNA double strand breaks by the human tyrosyl-DNA phosphodiesterase hTdp1. J Biol Chem. PMID 12023295
- Stucki M et al. (2005) MDC1 directly binds phosphorylated histone H2AX to regulate cellular responses to DNA double-strand breaks. Cell. PMID 16377563
- Tauchi H et al. (1999) Sequence analysis of an 800-kb genomic DNA region on chromosome 8q21 that contains the Nijmegen breakage syndrome gene, NBS1. Genomics. PMID 9933573
- Platzer M et al. (1997) Ataxia-telangiectasia locus: sequence analysis of 184 kb of human genomic DNA containing the entire ATM gene. Genome Res. PMID 9199932
- Basso K et al. (2012) BCL6 positively regulates AID and germinal center gene expression via repression of miR-155. J Exp Med. PMID 23166356
- Sartori AA et al. (2007) Human CtIP promotes DNA end resection. Nature. PMID 17965729
- Savitsky K et al. (1995) The complete sequence of the coding region of the ATM gene reveals similarity to cell cycle regulators in different species. Hum Mol Genet. PMID 8589678
- Nieduszynski CA et al. (2002) Whole-genome analysis of animal A- and B-type cyclins. Genome Biol. PMID 12537559
- Wang X et al. (2004) Functional interaction of monoubiquitinated FANCD2 and BRCA2/FANCD1 in chromatin. Mol Cell Biol. PMID 15199141
- Kito K et al. (1999) Identification of novel isoforms of human RAD52. Biochim Biophys Acta. PMID 10673031
- Liu Z et al. (2007) CCDC98 targets BRCA1 to DNA damage sites. Nat Struct Mol Biol. PMID 17643121
- Yan S et al. (2009) TopBP1 and DNA polymerase alpha-mediated recruitment of the 9-1-1 complex to stalled replication forks: implications for a replication restart-based mechanism for ATR checkpoint activation. Cell Cycle. PMID 19652550
- Lo Ten Foe JR et al. (1996) Expression cloning of a cDNA for the major Fanconi anaemia gene, FAA. Nat Genet. PMID 8896563
- Schwendener S et al. (2010) Physical interaction of RECQ5 helicase with RAD51 facilitates itsanti-recombinase activity. J Biol Chem. PMID 20348101
- Hussain S et al. (2004) Direct interaction of FANCD2 with BRCA2 in DNA damage response pathways. Hum Mol Genet. PMID 15115758
- Fang S et al. (2000) Mdm2 is a RING finger-dependent ubiquitin protein ligase for itself and p53. J Biol Chem. PMID 10722742
- Kamitani T et al. (1998) Covalent modification of PML by the sentrin family of ubiquitin-like proteins. J Biol Chem. PMID 9452416
- Buheitel J et al. (2013) Prophase pathway-dependent removal of cohesin from human chromosomes requires opening of the Smc3-Scc1 gate. EMBO J. PMID 23361318
- Tong D et al. (2003) Rad52 gene mutations in breast/ovarian cancer families and sporadic ovarian carcinoma patients. Oncol Rep. PMID 12883740
- Franks TM et al. (2010) Upf1 ATPase-dependent mRNP disassembly is required for completion of nonsense- mediated mRNA decay. Cell. PMID 21145460
- An H et al. (2011) LZAP inhibits p38 MAPK (p38) phosphorylation and activity by facilitating p38 association with the wild-type p53 induced phosphatase 1 (WIP1). PLoS One. PMID 21283629
- Liang H et al. (2004) Genomic organisation of the human MDM2 oncogene and relationship to its alternatively spliced mRNAs. Gene. PMID 15315825
- Jochmann R et al. (2009) O-linked N-acetylglucosaminylation of Sp1 inhibits the human immunodeficiency virus type 1 promoter. J Virol. PMID 19193796
- Shaffer AL et al. (2000) BCL-6 represses genes that function in lymphocyte differentiation, inflammation, and cell cycle control. Immunity. PMID 10981963
- Bhattacharya A et al. (2000) Characterization of the biochemical properties of the human Upf1 gene product that is involved in nonsense-mediated mRNA decay. RNA. PMID 10999600
- Lee J et al. (2007) The Rad9-Hus1-Rad1 checkpoint clamp regulates interaction of TopBP1 with ATR. J Biol Chem. PMID 17636252
- Li M et al. (2013) Function of BRCA1 in the DNA damage response is mediated by ADP-ribosylation. Cancer Cell. PMID 23680151
- Lou Z et al. (2003) MDC1 is coupled to activated CHK2 in mammalian DNA damage response pathways. Nature. PMID 12607004
- Genschel J et al. (2003) Mechanism of 5'-directed excision in human mismatch repair. Mol Cell. PMID 14636568
- Wu Y et al. (2010) Fanconi anemia group J mutation abolishes its DNA repair function by uncoupling DNA translocation from helicase activity or disruption of protein-DNA complexes. Blood. PMID 20639400
- Wang B et al. (2002) 53BP1, a mediator of the DNA damage checkpoint. Science. PMID 12364621
- Guglielmi C et al. (2013) Identification of two novel BRCA1-partner genes in the DNA double-strand break repair pathway. Breast Cancer Res Treat. PMID 24104880
- St Onge RP et al. (2003) A role for the phosphorylation of hRad9 in checkpoint signaling. J Biol Chem. PMID 12734188
- Ball HL et al. (2005) ATRIP oligomerization is required for ATR-dependent checkpoint signaling. J Biol Chem. PMID 16027118
- Ohashi A et al. (2005) Fanconi anemia complementation group D2 (FANCD2) functions independently of BRCA2- and RAD51-associated homologous recombination in response to DNA damage. J Biol Chem. PMID 15671039
- LaRocque JR et al. (2007) Drosophila ATR in double-strand break repair. Genetics. PMID 17194776
- Blattner C et al. (Mol Cell Biol) Hypophosphorylation of Mdm2 augments p53 stability. 2002. PMID 12167711
- Sharma S et al. (2003) The exonucleolytic and endonucleolytic cleavage activities of human exonuclease 1 are stimulated by an interaction with the carboxyl-terminal region of the Werner syndrome protein. J Biol Chem. PMID 12704184
- Collins NB et al. (2009) ATR-dependent phosphorylation of FANCA on serine 1449 after DNA damage is important for FA pathway function. Blood. PMID 19109555
- Ho GP et al. (2006) Phosphorylation of FANCD2 on two novel sites is required for mitomycin C resistance. Mol Cell Biol. PMID 16943440
- Ding H et al. (1999) Functional interactions between Sp1 or Sp3 and the helicase-like transcription factor mediate basal expression from the human plasminogen activator inhibitor-1 gene. J Biol Chem. PMID 10391891
- Buisson R et al. (2012) PALB2 self-interaction controls homologous recombination. Nucleic Acids Res. PMID 22941656
- Kagawa W et al. (2002) Crystal structure of the homologous-pairing domain from the human Rad52 recombinase in the undecameric form. Mol Cell. PMID 12191481
- Todorov IT et al. (1994) A human nuclear protein with sequence homology to a family of early S phase proteins is required for entry into S phase and for cell division. J Cell Sci. PMID 8175912
- Kumagai A et al. (2000) Claspin, a novel protein required for the activation of Chk1 during a DNA replication checkpoint response in Xenopus egg extracts. Mol Cell. PMID 11090622
- Jeggo PA et al. (2011) The role of homologous recombination in radiation-induced double-strand break repair. Radiother Oncol. PMID 21737170
- Price A (1993) The repair of ionising radiation-induced damage to DNA. Semin Cancer Biol. PMID 8513149
- Ahn J et al. (2004) The Chk2 protein kinase. DNA Repair (Amst). PMID 15279791
- Stolz A et al. (2010) The CHK2-BRCA1 tumour suppressor pathway ensures chromosomal stability in human somatic cells. Mat Cell Biol. PMID 20364141
- Yamaguchi H et al. (2007) The Wip1 phosphatase PPM1D dephosphorylates SQ/TQ motifs in checkpoint substrates phosphorylated by PI3K-like kinases. Biochemistry. PMID 17939684
- Wu-Baer F et al. (2003) The BRCA1/BARD1 heterodimer assembles polyubiquitin chains through an unconventional linkage involving lysine residue K6 of ubiquitin. J Biol Chem. PMID 12890688
- Waisfisz Q et al. (1999) A physical complex of the Fanconi anemia proteins FANCG/XRCC9 and FANCA. Proc Natl Acad Sci U S A. PMID 10468606
- Clarke CA et al. (2005) DNA-dependent phosphorylation of Chk1 and Claspin in a human cell-free system. Biochem J. PMID 15707391
- Cortez D et al. (2001) ATR and ATRIP: partners in checkpoint signaling. Science. PMID 11721054
- Park BJ et al. (2005) The haploinsufficient tumor suppressor p18 upregulates p53 via interactions with ATM/ATR. Cell. PMID 15680327
- Maldonado-Codina G et al. (1992) Cyclins A and B associate with chromatin and the polar regions of spindles, respectively, and do not undergo complete degradation at anaphase in syncytial Drosophila embryos. J Cell Biol. PMID 1531147
- Lin SY et al. (2004) Human Claspin works with BRCA1 to both positively and negatively regulate cell proliferation. Proc Natl Acad Sci U S A. PMID 15096610
- Gradia S et al. (2000) The role of mismatched nucleotides in activating the hMSH2-hMSH6 molecular switch. J Biol Chem. PMID 10660545
- Pan YR et al. (2009) UV-dependent interaction between Cep164 and XPA mediates localization of Cep164 at sites of DNA damage and UV sensitivity. Cell Cycle. PMID 19197159
- Wu X et al. (2005) Interaction and colocalization of Rad9/Rad1/Hus1 checkpoint complex with replication protein A in human cells. Oncogene. PMID 15897895
- Smits VA et al. (2006) Rapid PIKK-dependent release of Chk1 from chromatin promotes the DNA-damage checkpoint response. Curr Biol. PMID 16360315
- Sims AE et al. (2007) FANCI is a second monoubiquitinated member of the Fanconi anemia pathway. Nat Struct Mol Biol. PMID 17460694
- Casenghi M et al. (2003) Polo-like kinase 1 regulates Nlp, a centrosome protein involved in microtubule nucleation. Dev Cell. PMID 12852856
- Vilenchik MM et al. (2003) Endogenous DNA double-strand breaks: production, fidelity of repair, and induction of cancer. Proc Natl Acad Sci U S A. PMID 14566050
- Bereshchenko OR et al. (2002) Acetylation inactivates the transcriptional repressor BCL6. Nat Genet. PMID 12402037
- Brady ME et al. (1999) Tip60 is a nuclear hormone receptor coactivator. J Biol Chem. PMID 10364196
- Chen K et al. (2007) Polymorphic TP53BP1 and TP53 gene interactions associated with risk of squamous cell carcinoma of the head and neck. Clin Cancer Res. PMID 17634560
- Hayashi S et al. (1999) Kinase-independent activity of Cdc2/cyclin A prevents the S phase in the Drosophila cell cycle. Genes Cells. PMID 10320477
- Ziv Y et al. (2006) Chromatin relaxation in response to DNA double-strand breaks is modulated by a novel ATM- and KAP-1 dependent pathway. Nat Cell Biol. PMID 16862143
- Wang B et al. (2009) NBA1, a new player in the Brca1 A complex, is required for DNA damage resistance and checkpoint control. Genes Dev. PMID 19261749
- Tanaka T et al. (2007) Cytometry of ATM activation and histone H2AX phosphorylation to estimate extent of DNA damage induced by exogenous agents. Cytometry A. PMID 17622968
- Blackwell LJ et al. (1998) DNA-dependent activation of the hMutSalpha ATPase. J Biol Chem. PMID 9822679
- Post SM et al. (2003) The human checkpoint Rad protein Rad17 is chromatin-associated throughout the cell cycle, localizes to DNA replication sites, and interacts with DNA polymerase epsilon. Nucleic Acids Res. PMID 14500819
- Baynton K et al. (2003) WRN interacts physically and functionally with the recombination mediator protein RAD52. J Biol Chem. PMID 12750383
- Battaglioli E et al. (2002) REST repression of neuronal genes requires components of the hSWI.SNF complex. J Biol Chem. PMID 12192000
- Allalunis-Turner J et al. (1997) Intact G2-phase checkpoint in cells of a human cell line lacking DNA-dependent protein kinase activity. Radiat Res. PMID 9052673
- Roshak AK et al. (2000) The human polo-like kinase, PLK, regulates cdc2/cyclin B through phosphorylation and activation of the cdc25C phosphatase. Cell Signal. PMID 11202906
- Kim MS et al. (2008) Absence of somatic mutation of a tumor suppressor gene eukaryotic translation elongation factor 1, epsilon-1 (EEF1E1), in common human cancers. APMIS. PMID 19024604
- Yu X et al. (2000) Nuclear localization and cell cycle-specific expression of CtIP, a protein that associates with the BRCA1 tumor suppressor. J Biol Chem. PMID 10764811
- Wooster R et al. (1995) Identification of the breast cancer susceptibility gene BRCA2. Nature. PMID 8524414
- Pérez-Ortín JE et al. (2013) Eukaryotic mRNA decay: methodologies, pathways, and links to other stages of gene expression. J Mol Biol. PMID 23467123
- Anne SL et al. (2007) Phosphorylation of huntingtin by cyclin-dependent kinase 5 is induced by DNA damage and regulates wild-type and mutant huntingtin toxicity in neurons. J Neurosci. PMID 17611284
- Yin J et al. (2004) RECQL4, mutated in the Rothmund-Thomson and RAPADILINO syndromes, interacts with ubiquitin ligases UBR1 and UBR2 of the N-end rule pathway. Hum Mol Genet. PMID 15317757
- Muzzolini L et al. (2007) Different quaternary structures of human RECQ1 are associated with its dual enzymatic activity. PLoS Biol. PMID 17227144
- Tavtigian SV et al. (1996) The complete BRCA2 gene and mutations in chromosome 13q-linked kindreds. Nat Genet. PMID 8589730
- Littler DR et al. (2010) Structure of the FoxM1 DNA-recognition domain bound to a promoter sequence. Nucleic Acids Res. PMID 20360045
- Wang SC et al. (2006) Tyrosine phosphorylation controls PCNA function through protein stability. Nat Cell Biol. PMID 17115032
- Binz SK et al. (2004) Replication protein A phosphorylation and the cellular response to DNA damage. DNA Repair (Amst). PMID 15279788
- Sar F et al. (2004) Human claspin is a ring-shaped DNA-binding protein with high affinity to branched DNA structures. J Biol Chem. PMID 15226314
- Banin S et al. (1998) Enhanced phosphorylation of p53 by ATM in response to DNA damage. Science. PMID 9733514
- Lehner CF et al. (1991) Exploring the role of Drosophila cyclin A in the regulation of S phase. Cold Spring Harb Symp Quant Biol. PMID 1840259
- Srivastava N et al. (2009) Role of H2AX in DNA damage response and human cancers. Mutat Res. PMID 18804552
- Tadokoro T et al. (2012) Human RECQL5 participates in the removal of endogenous DNA damage. Mol Biol Cell. PMID 22973052
- Casper AM et al. (2002) ATR regulates fragile site stability. Cell. PMID 12526805
- Blackwell LJ et al. (1998) Nucleotide-promoted release of hMutSalpha from heteroduplex DNA is consistent with an ATP-dependent translocation mechanism. J Biol Chem. PMID 9822680
- Hölzel M et al. (2003) FANCD2 protein is expressed in proliferating cells of human tissues that are cancer-prone in Fanconi anaemia. J Pathol. PMID 14517836
- Bansbach CE et al. (2009) The annealing helicase SMARCAL1 maintains genome integrity at stalled replication forks. Genes Dev. PMID 19793861
- Kaidi A et al. (2010) Human SIRT6 promotes DNA end resection through CtIP deacetylation. Science. PMID 20829486
- Jackson AP et al. (2002) Identification of microcephalin, a protein implicated in determining the size of the human brain. Am J Hum Genet. PMID 12046007
- St Onge RP et al. (2001) DNA damage-dependent and -independent phosphorylation of the hRad9 checkpoint protein. J Biol Chem. PMID 11551919
- Cao Z et al. (1996) TRAF6 is a signal transducer for interleukin-1. Nature. PMID 8837778
- Liu J et al. (2011) Promyelocytic leukemia protein interacts with werner syndrome helicase and regulates double-strand break repair in γ-irradiation-induced DNA damage responses. Biochemistry (Mosc). PMID 21639834
- Auclair Y et al. (2009) ATR kinase as master regulator of nucleotide excision repair during S phase of the cell cycle. Cell Cycle. PMID 19440044
- Fourest-Lieuvin A et al. (2006) Microtubule regulation in mitosis: tubulin phosphorylation by the cyclin-dependent kinase Cdk1. Mol Biol Cell. PMID 16371510
- Akhter S et al. (2008) SNM1A acts downstream of ATM to promote the G1 cell cycle checkpoint. Biochem Biophys Res Commun. PMID 18848520
- Sarkaria JN et al. (1998) Inhibition of phosphoinositide 3-kinase related kinases by the radiosensitizing agent wortmannin. Cancer Res. PMID 9766667
- Huang X et al. (2016) An atomic structure of the human 26S proteasome. Nat Struct Mol Biol. PMID 27428775
- Huang X et al. (2005) DNA damage-induced mitotic catastrophe is mediated by the Chk1-dependent mitotic exit DNA damage checkpoint. Proc Natl Acad Sci U S A. PMID 15650047
- Harper JW et al. (2007) The DNA damage response: ten years after. Mol Cell. PMID 18082599
- Lindon C et al. (2004) Ordered proteolysis in anaphase inactivates Plk1 to contribute to proper mitotic exit in human cells. J Cell Biol. PMID 14734534
- Zhou H et al. (2004) Bcl10 activates the NF-kappaB pathway through ubiquitination of NEMO. Nature. PMID 14695475
- Kim H et al. (2007) Ubiquitin-binding protein RAP80 mediates BRCA1-dependent DNA damage response. Science. PMID 17525342
- DiTullio RA Jr et al. (2002) 53BP1 functions in an ATM-dependent checkpoint pathway that is constitutively activated in human cancer. Nat Cell Biol. PMID 12447382
- Li J et al. (2006) DSS1 is required for the stability of BRCA2. Oncogene. PMID 16205630
- Kelman Z (1997) PCNA: structure, functions and interactions. Oncogene. PMID 9038370
- Zhang L et al. (2009) Efficient activation of p53 pathway in A549 cells exposed to L2, a novel compound targeting p53-MDM2 interaction. Anticancer Drugs. PMID 19579266
- Peuscher MH et al. (2011) DNA-damage response and repair activities at uncapped telomeres depend on RNF8. Nat Cell Biol. PMID 21857671
- Hurley PJ et al. (2007) ATM and ATR: components of an integrated circuit. Cell Cycle. PMID 17312392
- Cliby WA et al. (1998) Overexpression of a kinase-inactive ATR protein causes sensitivity to DNA-damaging agents and defects in cell cycle checkpoints. EMBO J. PMID 9427750
- Folias A et al. (2002) BRCA1 interacts directly with the Fanconi anemia protein FANCA. Hum Mol Genet. PMID 12354784
- Khanna KK et al. (1998) ATM associates with and phosphorylates p53: mapping the region of interaction. Nat Genet. PMID 9843217
- Stiff T et al. (2006) ATR-dependent phosphorylation and activation of ATM in response to UV treatment or replication fork stalling. EMBO J. PMID 17124492
- Smogorzewska A et al. (2007) Identification of the FANCI protein, a monoubiquitinated FANCD2 paralog required for DNA repair. Cell. PMID 17412408
- Stiffler LA et al. (1999) Cyclin A and B functions in the early Drosophila embryo. Development. PMID 10556074
- Hahnfeldt P et al. (1992) Evolution of DNA damage in irradiated cells. J Math Biol. PMID 1578192
- Kamitani T et al. (1998) Identification of three major sentrinization sites in PML. J Biol Chem. PMID 9756909
- Bernardi R et al. (2004) PML regulates p53 stability by sequestering Mdm2 to the nucleolus. Nat Cell Biol. PMID 15195100
- Travali S et al. (1989) Structure of the human gene for the proliferating cell nuclear antigen. J Biol Chem. PMID 2565339
- Escribano-Díaz C et al. (2013) A cell cycle-dependent regulatory circuit composed of 53BP1-RIF1 and BRCA1-CtIP controls DNA repair pathway choice. Mol Cell. PMID 23333306
- Sage JM et al. (2010) Discovery of a novel function for human Rad51: maintenance of the mitochondrial genome. J Biol Chem. PMID 20413593
- Shiloh Y (2003) ATM and related protein kinases: safeguarding genome integrity. Nat Rev Cancer. PMID 12612651
- Kitao S et al. (1999) Rothmund-thomson syndrome responsible gene, RECQL4: genomic structure and products. Genomics. PMID 10552928
- Infantino V et al. (2011) Identification of a novel Sp1 splice variant as a strong transcriptional activator. Biochem Biophys Res Commun. PMID 21798247
- Parsons JL et al. (2011) USP47 is a deubiquitylating enzyme that regulates base excision repair by controlling steady-state levels of DNA polymerase β. Mol Cell. PMID 21362556
- Lou Z et al. (2004) MDC1 regulates DNA-PK autophosphorylation in response to DNA damage. J Biol Chem. PMID 15377652
- Perry JJ et al. (2006) WRN exonuclease structure and molecular mechanism imply an editingrole in DNA end processing. Nat Struct Mol Biol. PMID 16622405
- Lee JH et al. (2004) Direct activation of the ATM protein kinase by the Mre11/Rad50/Nbs1 complex. Science. PMID 15064416
- Göhler T et al. (2011) ATR-mediated phosphorylation of DNA polymerase η is needed for efficient recovery from UV damage. J Cell Biol. PMID 21242293
- Hang H et al. (2000) Physical interactions among human checkpoint control proteins HUS1p, RAD1p, and RAD9p, and implications for the regulation of cell cycle progression. Genomics. PMID 10777662
- Zhang X et al. (2004) The Fanconi anemia proteins functionally interact with the protein kinase regulated by RNA (PKR). J Biol Chem. PMID 15299030
- Raynard S et al. (2006) A double Holliday junction dissolvasome comprising BLM, topoisomerase IIIalpha, and BLAP75. J Biol Chem. PMID 16595695
- Floquet C et al. (2011) Rescue of non-sense mutated p53 tumor suppressor gene by aminoglycosides. Nucleic Acids Res. PMID 21149266
- Martin N et al. (2012) Physical and functional interaction between PML and TBX2 in the establishment of cellular senescence. EMBO J. PMID 22002537
- Kaneko H et al. (1997) BLM (the causative gene of Bloom syndrome) protein translocation into the nucleus by a nuclear localization signal. Biochem Biophys Res Commun. PMID 9388480
- Debec A et al. (1992) Cyclin B is associated with centrosomes in Drosophila mitotic cells. Biol Cell. PMID 1393148
- Yang SZ et al. (2008) MCPH1/BRIT1 cooperates with E2F1 in the activation of checkpoint, DNA repair and apoptosis. EMBO Rep. PMID 18660752
- Xu M et al. (1994) Cyclin A/CDK2 binds directly to E2F-1 and inhibits the DNA-binding activity of E2F-1/DP-1 by phosphorylation. Mol Cel Biol. PMID 7969176
- Strausfeld U et al. (1994) Activation of p34cdc2 protein kinase by microinjection of human cdc25C into mammalian cells. Requirement for prior phosphorylation of cdc25C by p34cdc2 on sites phosphorylated at mitosis. J Biol Chem. PMID 8119945
- Arana ME et al. (2007) A unique error signature for human DNA polymerase nu. DNA Repair (Amst). PMID 17118716
- Tom S et al. (2000) Mechanism whereby proliferating cell nuclear antigen stimulates flap endonuclease 1. J Biol Chem. PMID 10744741
- Lee Bi BI et al. (2002) Molecular interactions of human Exo1 with DNA. Nucleic Acids Res. PMID 11842105
- Seki M et al. (1994) Purification of two DNA-dependent adenosinetriphosphatases having DNA helicase activity from HeLa cells and comparison of the properties of the two enzymes. J Biochem. PMID 8056767
- Rotman G et al. (1998) ATM: from gene to function. Hum Mol Genet. PMID 9735376
- Lehman AR et al. (1977) The production and repair of double strand breaks in cells from normal humans and from patients with ataxia telangiectasia. Biochim Biophys Acta. PMID 831811
- Kadam S et al. (2000) Functional selectivity of recombinant mammalian SWI/SNF subunits. Genes Dev. PMID 11018012
- Cantor S et al. (2004) The BRCA1-associated protein BACH1 is a DNA helicase targeted by clinically relevant inactivating mutations. Proc Natl Acad Sci U S A. PMID 14983014
- Garg R et al. (2004) Chromatin association of rad17 is required for an ataxia telangiectasia and rad-related kinase-mediated S-phase checkpoint in response to low-dose ultraviolet radiation. Mol Cancer Res. PMID 15235112
- Ngadjeua F et al. (2013) Two-sided ubiquitin binding of NF-κB essential modulator (NEMO) zinc finger unveiled by a mutation associated with anhidrotic ectodermal dysplasia with immunodeficiency syndrome. J Biol Chem. PMID 24100029
- Zietlow L et al. (2009) Evidence for the involvement of human DNA polymerase N in the repair of DNA interstrand cross-links. Biochemistry. PMID 19908865
- Flores O et al. (2010) Nuclear targeting of cyclin-dependent kinase 2 reveals essential roles of cyclin-dependent kinase 2 localization and cyclin E in vitamin D-mediated growth inhibition. Endocrinology. PMID 20147522
- Sanchez Y et al. (1997) Conservation of the Chk1 checkpoint pathway in mammals: linkage of DNA damage to Cdk regulation through Cdc25. Science. PMID 9278511
- Kim H et al. (2007) CCDC98 is a BRCA1-BRCT domain-binding protein involved in the DNA damage response. Nat Struct Mol Biol. PMID 17643122
- Sedukhina A et al. (2012) [BRCA1 and DNA damage response]. Seikagaku. PMID 22991823
- Sy SM et al. (2009) PALB2 is an integral component of the BRCA complex required for homologous recombination repair. Proc Natl Acad Sci U S A. PMID 19369211
- Tsuji T et al. (2006) Essential role of phosphorylation of MCM2 by Cdc7/Dbf4 in the initiation of DNA replication in mammalian cells. Mol Biol Cell. PMID 16899510
- Neuman E et al. (1996) Structure and partial genomic sequence of the human E2F1 gene. Gene. PMID 8964493
- Dou H et al. (2010) Regulation of DNA repair through deSUMOylation and SUMOylation of replication protein A complex. Mol Cell. PMID 20705237
- Yan Q et al. (2013) BAL1 and its partner E3 ligase, BBAP, link Poly(ADP-ribose) activation, ubiquitylation, and double-strand DNA repair independent of ATM, MDC1, and RNF8. Mol Cell Biol. PMID 23230272
- Feki A et al. (2005) BARD1 induces apoptosis by catalysing phosphorylation of p53 by DNA-damage response kinase. Oncogene. PMID 15782130
- Buchko GW et al. (1999) Interactions of human nucleotide excision repair protein XPA with DNA and RPA70 Delta C327: chemical shift mapping and 15N NMR relaxation studies. Biochemistry. PMID 10563794
- Mu JJ et al. (2007) A proteomic analysis of ataxia telangiectasia-mutated (ATM)/ATM-Rad3-related (ATR) substrates identifies the ubiquitin-proteasome system as a regulator for DNA damage checkpoints. J Biol Chem. PMID 17478428
- Feng L et al. (2010) The Lys63-specific deubiquitinating enzyme BRCC36 is regulated by two scaffold proteins localizing in different subcellular compartments. J Biol Chem. PMID 20656690
- Chiang SC et al. (2010) TDP1 serine 81 promotes interaction with DNA ligase IIIalpha and facilitates cell survival following DNA damage. Cell Cycle. PMID 20009512
- Kumagai A et al. (2006) TopBP1 activates the ATR-ATRIP complex. Cell. PMID 16530042
- Matsumoto Y et al. (1998) Catalytic center of DNA polymerase beta for excision of deoxyribose phosphate groups. Biochemistry. PMID 9572863
- Hung JJ et al. (2006) Sp1 deacetylation induced by phorbol ester recruits p300 to activate 12(S)-lipoxygenase gene transcription. Mol Cell Biol. PMID 16478997
- Sun Y et al. (2007) DNA damage-induced acetylation of lysine 3016 of ATM activates ATM kinase activity. Mol Cell Biol. PMID 17923702
- Li S et al. (2000) Functional link of BRCA1 and ataxia telangiectasia gene product in DNA damage response. Nature. PMID 10910365
- Cheng X et al. (2012) Promyelocytic leukemia protein (PML) regulates endothelial cell network formation and migration in response to tumor necrosis factor α (TNFα) and interferon α (IFNα). J Biol Chem. PMID 22589541
- Honda R et al. (1997) Oncoprotein MDM2 is a ubiquitin ligase E3 for tumor suppressor p53. FEBS Lett. PMID 9450543
- Hammarsten O et al. (1998) DNA-dependent protein kinase: DNA binding and activation in the absence of Ku. Proc Natl Acad Sci U S A. PMID 9435225
- Chakrabarti S et al. (2011) Molecular mechanisms for the RNA-dependent ATPase activity of Upf1 and its regulation by Upf2. Mol Cell. PMID 21419344